Tbc1d23: innate immunity interactions
Curated in InnateDB. Organism: Mus musculus.

- Complex of 291 interactors (physical association; G3bp1 rna, Mug1 rna, Sepsecs rna, Kif24 rna, Rtn3 rna, Tmem210 rna, Bpifb5 rna, Bcas1 rna, Mamld1 rna, 4933411K16Rik rna, Mfge8 rna, Tead3 rna, Cope rna, P4htm rna, Dnttip1 rna, Rab11fip2 rna, Dnajc10 rna, Src rna, Fbxo28 rna, Fstl4 rna, Mrpl15 rna, Zc3h10 rna, Mob3b rna, Mt4 rna, Bdkrb1 rna, Hmox1 rna, 6030452D12Rik rna, Ubr3 rna, Ikbke rna, Ctnna1 rna, Dcaf7 rna, Kndc1 rna, Camk1g rna, Dcaf5 rna, Hira rna, Ranbp2 rna, Kpnb1 rna, Mink1 rna, BC025446 rna, 1700019G17Rik rna, Ddx17 rna, Taar9 rna, Pgf rna, Mapk8ip2 rna, Rps2 rna, Slc25a4 rna, Chid1 rna, Slc25a1 rna, Pycrl rna, Tmprss3 rna, Gm6460 rna, Draxin rna, Tnxb rna, Fus rna, Rangap1 rna, Stk17b rna, Gtpbp6 rna, Fgfr4 rna, Miox rna, 2310061C15Rik rna, Tnrc6c rna, Nlrc5 rna, Epn1 rna, Dlst rna, Neu1 rna, Asb13 rna, Rere rna, Luc7l2 rna, Srsf1 rna, Ccnc rna, Ebf4 rna, Chd4 rna, Mknk2 rna, Hadh rna, Scarf2 rna, 2310036O22Rik rna, Acsf2 rna, Cxcr4 rna, Ddi2 rna, Mtch2 rna, Zfp692 rna, Ifngr2 rna, March6 rna, Rundc3a rna, Snhg3 rna, Kpna2 rna, Sox15 rna, BC005537 rna, Hdac10 rna, Pcsk7 rna, Npm3 rna, Pfkl rna, Gabarap rna, Serpina10 rna, Ddx51 rna, Sdk2 rna, Csnk1g2 rna, Pi4ka rna, Rnf115 rna, Sumo3 rna, Gnpat rna, Masp2 rna, Tbrg4 rna, Vamp2 rna, Sdf2l1 rna, Alg9 rna, Cth rna, Parvg rna, Tssk5 rna, Sh3rf1 rna, Zranb2 rna, Sec24c rna, Recql5 rna, Psmd6 rna, Parl rna, Rsl24d1 rna, Rnf5 rna, Mdn1 rna, Rab4b rna, Rexo1 rna, Thumpd3 rna, Atp13a2 rna, Pou2af1 rna, Timm23 rna, Chd3 rna, Tmbim6 rna, Ifrd2 rna, Srsf5 rna, Gnas rna, Smg5 rna, Hnrnpab rna, Mal rna, Pex19 rna, Srpr rna, Rnf4 rna, Olfr1163 rna, Traf2 rna, Bap1 rna, Aspa rna, Shisa5 rna, Acaca rna, Ddx50 rna, Olfr684 rna, Rbx1 rna, Coq6 rna, Dtnb rna, Eif4g1 rna, Morc2a rna, Opn5 rna, Anapc2 rna, Lrrc33 rna, Rabggtb rna, Pdia6 rna, Tcf3 rna, Glt8d1 rna, Wdr61 rna, Inhbb rna, Adnp2 rna, Ilf3 rna, Ubp1 rna, Ranbp3 rna, R3hdm1 rna, Mcm7 rna, Xrn2 rna, Hiat1 rna, Mcm4 rna, Pa2g4 rna, P2rx4 rna, Dand5 rna, Slc29a1 rna, Elovl1 rna, Ccna2 rna, Rbm38 rna, Dtymk rna, Appbp2 rna, ORF61 rna, Mef2d rna, Mkrn1 rna, Tkt rna, Ddx49 rna, Dgkz rna, Amy1 rna, Nat10 rna, Ankzf1 rna, Cabin1 rna, Ptp4a2 rna, Lactb2 rna, Pml rna, Imp3 rna, Polr2d rna, Bst2 rna, Emd rna, 2010204K13Rik rna, D4Wsu53e rna, Lrrc71 rna, Rcl1 rna, Arhgap23 rna, Ahcy rna, Bhlhe40 rna, Cyb5r1 rna, Bag3 rna, Ivns1abp rna, Lphn1 rna, Ak2 rna, Spcs3 rna, Tug1 rna, Nedd8 rna, B4galt1 rna, Pitpnm2 rna, 2410001C21Rik rna, Actc1 rna, Rasal1 rna, Rnf123 rna, TDPOZ1 rna, 1300001I01Rik rna, Xrcc6bp1 rna, Rer1 rna, Cyb5b rna, Pcnp rna, Stmn1 rna, Nup62 rna, Gna11 rna, Ncapd2 rna, Dpp7 rna, Vipas39 rna, Arfgap1 rna, Cd72 rna, Mll2 rna, Klhdc2 rna, Mll3 rna, Rmnd1 rna, 2810008D09Rik rna, Wdr77 rna, Slc35c2 rna, Tlk2 rna, Pdcd6 rna, Irf3 rna, Rgl2 rna, Rrnad1 rna, Clk1 rna, BC005624 rna, Zcchc17 rna, Fermt3 rna, Dync1li1 rna, Ing4 rna, Ace rna, Mettl22 rna, Tef rna, Dnaja3 rna, Pafah1b3 rna, Pdcd11 rna, Atp2a1 rna, Sall1 rna, Ctsa rna, Atg4d rna, Rbm6 rna, Slc25a12 rna, Psmb7 rna, Dctn2 rna, Ino80 rna, Chtop rna, Fbxl3 rna, Bmi1 rna, Csnk1d rna, Arl1 rna, Clcn4-2 rna, Tuba3a rna, Oxct1 rna, Trim25 rna, Tbc1d23 rna, Pnp rna, Mbtd1 rna, Trim11 rna, Akt3 rna, Kif1c rna, Prpsap1 rna, Smap2 rna, Larp1 rna, Olfr456 rna, Supt4h1 rna, Spata2 rna, Uhrf1bp1l rna, Sae1 rna). rna immunoprecipitation, B cell, spleen, PMID 23553835